# Peptidoglycan
KEGG compound C00889
Also called: Peptideglycan; Murein; Mucopeptide

## Properties
- Formula: (C32H48N6O18R2)n

## Cross-references
- PubChem: 4145
